2-fluorobenzoic acid
Homo sapiens, Comparative Toxicogenomics Database, MeSH C022894

Interactions in context:
- ALB protein binds to and affects the transport of 2-fluorobenzoic acid (PMID 8831264)
